Posterior polymorphous corneal dystrophy
KEGG disease H00961
Category: Nervous system disease

Posterior polymorphous corneal dystrophy (PPCD) is a very rare, bilateral autosomal dominant disorder affecting primarily the innermost corneal layers, Descemet membrane (DM), and the endothelium, biomicroscopically presenting as geographical lesions, bands, and vesicles. It primarily affects the corneal endothelium to produce epithelial-like transformation and irregular thickening of DM due to the deposition of an abnormal collagenous layer. Most cases are static, but occasionally rapid progression can result in severe visual disability from secondary glaucoma or corneal edema. Several genes have been reported as causing PPCD.

Genes:
* (PPCD1) OVOL2 (ovo like zinc finger 2)
* (PPCD2) COL8A2 (collagen type VIII alpha 2 chain)
* (PPCD3) ZEB1 (zinc finger E-box binding homeobox 1)
* (PPCD4) GRHL2 (grainyhead like transcription factor 2)

Classification:
* Human diseases in ICD-11 classification > 20 Developmental anomalies > Structural developmental anomalies primarily affecting one body system > Structural developmental anomalies of the eye, eyelid or lacrimal apparatus > LA11  Structural developmental anomalies of the anterior segment of eye

Cross-references:
* ICD-11: LA11.5
* MeSH: C562745
* OMIM: 122000 609140 609141 618031

References:
* Ciralsky J and Colby K. Congenital corneal opacities: a review with a focus on genetics. Semin Ophthalmol 22:241-6 (2007) doi:10.1080/08820530701745157
* Merjava S et al. Recurrence of posterior polymorphous corneal dystrophy is caused by the overgrowth of the original diseased host endothelium. Histochem Cell Biol 136:93-101 (2011) doi:10.1007/s00418-011-0830-2
* Liskova P et al. Variable ocular phenotypes of posterior polymorphous corneal dystrophy caused by mutations in the ZEB1 gene. Ophthalmic Genet 31:230-4 (2010) doi:10.3109/13816810.2010.518577
* Chung DD et al. Confirmation of the OVOL2 Promoter Mutation c.-307T-C in Posterior Polymorphous Corneal Dystrophy 1. PLoS One 12:e0169215 (2017) doi:10.1371/journal.pone.0169215
* Gwilliam R et al. Posterior polymorphous corneal dystrophy in Czech families maps to chromosome 20 and excludes the VSX1 gene. Invest Ophthalmol Vis Sci 46:4480-4 (2005) doi:10.1167/iovs.05-0269
* Liskova P et al. Ectopic GRHL2 Expression Due to Non-coding Mutations Promotes Cell State Transition and Causes Posterior Polymorphous Corneal Dystrophy 4. Am J Hum Genet 102:447-459 (2018) doi:10.1016/j.ajhg.2018.02.002
